galactolipid biosynthesis I (MetaCyc pathway)

27 reactions in ModelSEED biochemistry, ordered through shared intermediates.

1. UDP-galactose + 1-(9Z-octadecenoyl)-2-hexadecanoyl-3-O-beta-D-galactosyl-sn-glycerol <=> UDP + H+ + 1-18:1-2-16:0-digalactosyldiacylglycerol
  UDP-galactose-dependent digalactosyldiacylglycerol synthase, rxn22688; EC 2.4.1.241; dG'0 -2.4 +/- 0.6 kcal/mol (eQuilibrator)
2. UDP-galactose + 1-(9Z,12Z-octadecadienoyl)-2-(7Z,10Z-hexadecadienoyl)-3-O-beta-D-galactosyl-sn-glycerol <=> UDP + H+ + 1-(9Z,12Z-octadecadienoyl)-2-(7Z,10Z-hexadecadienoyl)-3-O-[alpha-D-galactosyl-(1->6)-O-beta-D-galactosyl]-sn-glycerol
  UDP-galactose-dependent digalactosyldiacylglycerol synthase, rxn22689; EC 2.4.1.241; dG'0 -2.4 +/- 0.6 kcal/mol (eQuilibrator)
3. UDP-galactose + 1-(9Z,12Z,15Z-octadecatrienoyl)-2-(7Z,10Z,13Z-hexadecatrienoyl)-3-O-beta-D-galactosyl-sn-glycerol <=> UDP + H+ + 1-(9Z,12Z,15Z-octadecatrienoyl)-2-(7Z,10Z,13Z-hexadecatrienoyl)-3-O-[alpha-D-galactosyl-(1->6)-O-beta-D-galactosyl]-sn-glycerol
  UDP-galactose-dependent digalactosyldiacylglycerol synthase, rxn22690; EC 2.4.1.241; dG'0 -2.4 +/- 0.6 kcal/mol (eQuilibrator)
4. UDP-galactose + 1-(9Z,12Z-octadecadienoyl)-2-hexadecanoyl-3-O-beta-D-galactosyl-sn-glycerol <=> UDP + H+ + 1-18:2-2-16:0-digalactosyldiacylglycerol
  UDP-galactose-dependent digalactosyldiacylglycerol synthase, rxn22691; EC 2.4.1.241; dG'0 -2.4 +/- 0.6 kcal/mol (eQuilibrator)
5. UDP-galactose + 1-(9Z,12Z,15Z-octadecatrienoyl)-2-hexadecanoyl-3-O-beta-D-galactosyl-sn-glycerol <=> UDP + H+ + 1-18:3-2-16:0-digalactosyldiacylglycerol
  UDP-galactose-dependent digalactosyldiacylglycerol synthase, rxn22692; EC 2.4.1.241; dG'0 -2.4 +/- 0.6 kcal/mol (eQuilibrator)
6. UDP-galactose + 1-(9Z,12Z,15Z-octadecatrienoyl)-2-(7Z-hexadecenoyl)-3-O-beta-D-galactosyl-sn-glycerol <=> UDP + H+ + 1-(9Z,12Z,15Z-octadecatrienoyl)-2-(7Z-hexadecenoyl)-3-O-[alpha-D-galactosyl-(1->6)-O-beta-D-galactosyl]-sn-glycerol
  UDP-galactose-dependent digalactosyldiacylglycerol synthase, rxn22693; EC 2.4.1.241; dG'0 -2.4 +/- 0.6 kcal/mol (eQuilibrator)
7. UDP-galactose + 1-(9Z,12Z,15Z-octadecatrienoyl)-2-(7Z,10Z-hexadecadienoyl)-3-O-beta-D-galactosyl-sn-glycerol <=> UDP + H+ + 1-(9Z,12Z,15Z-octadecatrienoyl)-2-(7Z,10Z-hexadecadienoyl)-3-O-[alpha-D-galactosyl-(1->6)-O-beta-D-galactosyl]-sn-glycerol
  UDP-galactose-dependent digalactosyldiacylglycerol synthase, rxn22694; EC 2.4.1.241; dG'0 -2.4 +/- 0.6 kcal/mol (eQuilibrator)
8. UDP-galactose + 1-(9Z,12Z-octadecadienoyl)-2-(7Z,10Z,13Z-hexadecatrienoyl)-3-O-beta-D-galactosyl-sn-glycerol <=> UDP + H+ + 1-(9Z,12Z-octadecadienoyl)-2-(7Z,10Z,13Z-hexadecatrienoyl)-3-O-[alpha-D-galactosyl-(1->6)-O-beta-D-galactosyl]-sn-glycerol
  UDP-galactose-dependent digalactosyldiacylglycerol synthase, rxn22695; EC 2.4.1.241; dG'0 -2.4 +/- 0.6 kcal/mol (eQuilibrator)
9. UDP-galactose + 1-18:0-2-18:1-monogalactosyldiacylglycerol <=> UDP + H+ + 1-18:0-2-18:1-digalactosyldiacylglycerol
  UDP-galactose-dependent digalactosyldiacylglycerol synthase, rxn22696; EC 2.4.1.241; dG'0 -2.4 +/- 0.6 kcal/mol (eQuilibrator)
10. UDP-galactose + 1-18:0-2-18:2-monogalactosyldiacylglycerol <=> UDP + H+ + 1-18:0-2-18:2-digalactosyldiacylglycerol
  UDP-galactose-dependent digalactosyldiacylglycerol synthase, rxn22697; EC 2.4.1.241; dG'0 -2.4 +/- 0.6 kcal/mol (eQuilibrator)
11. UDP-galactose + 1,2-(9Z-octadecenoyl)-3-O-beta-D-galactosyl-sn-glycerol <=> UDP + H+ + 1,2(9Z-octadecenoyl)-3-O-[alpha-D-galactosyl-(1->6)-O-beta-D-galactosyl]-sn-glycerol
  UDP-galactose-dependent digalactosyldiacylglycerol synthase, rxn22698; EC 2.4.1.241; dG'0 -2.4 +/- 0.6 kcal/mol (eQuilibrator)
12. UDP-galactose + 1-18:0-2-18:3-monogalactosyldiacylglycerol <=> UDP + H+ + 1-18:0-2-18:3-digalactosyldiacylglycerol
  UDP-galactose-dependent digalactosyldiacylglycerol synthase, rxn22699; EC 2.4.1.241; dG'0 -2.4 +/- 0.6 kcal/mol (eQuilibrator)
13. UDP-galactose + 1-(9Z-octadecenoyl)-2-(9Z,12Z-octadecadienoyl)-3-O-beta-D-galactosyl-sn-glycerol <=> UDP + H+ + 1-(9Z-octadecenoyl)-2-(9Z,12Z-octadecadienoyl)-3-O-[alpha-D-galactosyl-(1->6)-O-beta-D-galactosyl]-sn-glycerol
  UDP-galactose-dependent digalactosyldiacylglycerol synthase, rxn22700; EC 2.4.1.241; dG'0 -2.4 +/- 0.6 kcal/mol (eQuilibrator)
14. UDP-galactose + 1-(9Z-octadecenoyl)-2-(9Z,12Z,15Z-octadecatrienoyl)-3-O-beta-D-galactosyl-sn-glycerol <=> UDP + H+ + 1-(9Z-octadecenoyl)-2-(9Z,12Z,15Z-octadecatrienoyl)-3-O-[alpha-D-galactosyl-(1->6)-O-beta-D-galactosyl]-sn-glycerol
  UDP-galactose-dependent digalactosyldiacylglycerol synthase, rxn22701; EC 2.4.1.241; dG'0 -2.4 +/- 0.6 kcal/mol (eQuilibrator)
15. UDP-galactose + 1-20:0-2-18:3-monogalactosyldiacylglycerol <=> UDP + H+ + 1-20:0-2-18:3-digalactosyldiacylglycerol
  UDP-galactose-dependent digalactosyldiacylglycerol synthase, rxn22702; EC 2.4.1.241; dG'0 -2.4 +/- 0.6 kcal/mol (eQuilibrator)
16. UDP-galactose + 1-(11Z-eicosenoyl)-2-(9Z,12Z-octadecadienoyl)-3-O-beta-D-galactosyl-sn-glycerol <=> UDP + H+ + 1-(11Z-eicosenoyl)-2-(9Z,12Z-octadecadienoyl)-3-O-[alpha-D-galactosyl-(1->6)-O-beta-D-galactosyl]-sn-glycerol
  UDP-galactose-dependent digalactosyldiacylglycerol synthase, rxn22703; EC 2.4.1.241; dG'0 -2.4 +/- 0.6 kcal/mol (eQuilibrator)
17. UDP-galactose + 1-(11Z-eicosenoyl)-2-(9Z,12Z,15Z-octadecatrienoyl)-3-O-beta-D-galactosyl-sn-glycerol <=> UDP + H+ + 1-(11Z-eicosenoyl)-2-(9Z,12Z,15Z-octadecatrienoyl)-3-O-[alpha-D-galactosyl-(1->6)-O-beta-D-galactosyl]-sn-glycerol
  UDP-galactose-dependent digalactosyldiacylglycerol synthase, rxn22704; EC 2.4.1.241; dG'0 -2.4 +/- 0.6 kcal/mol (eQuilibrator)
18. UDP-galactose + 1-(11Z,14Z-eicosadienoyl)-2-(9Z,12Z-octadecadienoyl)-3-O-beta-D-galactosyl-sn-glycerol <=> UDP + H+ + 1-(11Z,14Z-eicosadienoyl)-2-(9Z,12Z-octadecadienoyl)-3-O-[alpha-D-galactosyl-(1->6)-O-beta-D-galactosyl]-sn-glycerol
  UDP-galactose-dependent digalactosyldiacylglycerol synthase, rxn22705; EC 2.4.1.241; dG'0 -2.4 +/- 0.6 kcal/mol (eQuilibrator)
19. UDP-galactose + 1-(11Z,14Z-eicosadienoyl)-2-(9Z,12Z,15Z-octadecatrienoyl)-3-O-beta-D-galactosyl-sn-glycerol <=> UDP + H+ + 1-(11Z,14Z-eicosadienoyl)-2-(9Z,12Z,15Z-octadecatrienoyl)-3-O-[alpha-D-galactosyl-(1->6)-O-beta-D-galactosyl]-sn-glycerol
  UDP-galactose-dependent digalactosyldiacylglycerol synthase, rxn22706; EC 2.4.1.241; dG'0 -2.4 +/- 0.6 kcal/mol (eQuilibrator)
20. UDP-galactose + 1-(11Z,14Z,17Z-eicosatrienoyl)-2-(9Z,12Z,15Z-octadecatrienoyl)-3-O-beta-D-galactosyl-sn-glycerol <=> UDP + H+ + 1-(11Z,14Z,17Z-eicosatrienoyl)-2-(9Z,12Z,15Z-octadecatrienoyl)-3-O-[alpha-D-galactosyl-(1->6)-O-beta-D-galactosyl]-sn-glycerol
  UDP-galactose-dependent digalactosyldiacylglycerol synthase, rxn22707; EC 2.4.1.241; dG'0 -2.4 +/- 0.6 kcal/mol (eQuilibrator)
21. UDP-galactose + 1,2-Diacyl-sn-glycerol <=> UDP + H+ + D-Galactosyl-12-diacyl-glycerols
  UDP galactose-1,2-diacylglycerol galactosyltransferase, rxn17600; EC 2.4.1.46
22. UDP-galactose + D-Galactosyl-12-diacyl-glycerols <=> UDP + H+ + Galactosyl-galactosyl-diacyl-glycerols
  UDP-galactose-dependent digalactosyldiacylglycerol synthase, rxn22687; EC 2.4.1.241
23. 2 D-Galactosyl-12-diacyl-glycerols <=> 1,2-Diacyl-sn-glycerol + CPD-10363
  Galactolipid galactosyltransferase, rxn22718; EC 2.4.1.184
24. CPD-10363 + D-Galactosyl-12-diacyl-glycerols <=> 1,2-Diacyl-sn-glycerol + CPD-10364
  beta,beta digalactosyldiacylglycerol galactosyltransferase, rxn25788; EC 2.4.1.184
25. CPD-10364 + D-Galactosyl-12-diacyl-glycerols <=> 1,2-Diacyl-sn-glycerol + Tetragalactosyldiacylglycerol
  unnamed reaction, rxn45612
26. 1,2-Diacyl-sn-glycerol + UDP-D-galactopyranose <=> UDP + H+ + D-Galactosyl-12-diacyl-glycerols
  unnamed reaction, rxn47295
27. D-Galactosyl-12-diacyl-glycerols + UDP-D-galactopyranose <=> UDP + H+ + Galactosyl-galactosyl-diacyl-glycerols
  unnamed reaction, rxn46854

Classes: Glycolipid Biosynthesis; Fatty Acid and Lipid Biosynthesis